Overview on complement activation and cascade progression
Complement Inhibitors in Clinical Trials for Glomerular Diseases. Peter F. Zipfel, et al. Front Immunol. 2019;10:2166. PMC6776600, Figure 1

Overview on complement activation and cascade progression. Complement activation is mediated by the alternative pathway in the fluid phase and on surfaces, and by the lectin and the classical pathway on surfaces. Multiple regulators determine and adjust cascade progression and subsequence effector action. Thereby discriminating the action between intact self, altered self, and non-self. Three initial reactions activate the complement cascade and have different initial triggers. The alternative pathway (AP) which is initiated spontaneously and continuously in the fluid phase and in the absence of regulators is amplified on surfaces. Both the lectin (LP) and the classical pathway (CP) are initiated on surfaces. The type of surface influences activation and the regulator repertoire decides on cascade progression or inhibition. Different regulators control cascade progression in the fluid phase and on surfaces. The three pathways form surface bound convertases, the AP allows generation of the AP-C3 convertase and the LP/CP trigger CP convertase. The AP C3 convertase also triggers a potent amplification loop. The general role of both C3 convertase is to cleave the abundant plasma protein C3 (concentration 1,000–1,500 μg/ml) into the anaphylatoxin C3a and the opsonic C3b. The enzymatic response on the first enzymatic levels is frequently enhanced by the potent self-amplifying amplification loop. If activation C5 convertases are generated and again C5 convertases of the AP and of the LP/CP pathways do exist. The major role of the C5 convertase is to cleave C5 (plasma concentration 350 μg/ml) into the powerful anaphylatoxin C5a and to generate C5b. Surface bound C5b initiates terminal complement and formation of the terminal complex, C5b-9, also termed membrane attack complex which can form lytic pores. Thus, complement acts on two major enzymatic levels, each of which generates a unique set of effector components with rather diverse functions. The complexity of this cascade is mediated by regulators and inhibitors, which control activation in the fluid phase (AP) and which ensure that activation mainly occurs on non-self surfaces or modified surfaces. In the physiological setting this coordinated action allows to direct the toxic and clearance power to the foreign/modified particles. In case of any dysbalance this action can be targeted toward self-structures and this can cause pathology at specific sites.

Automatic matches of the figure's words to Homo sapiens gene names (unchecked): CP, C3, C5AR1, C5, C5AR2
